Reaction: Ala L asp L [side 1] = Ala L asp L [side 2]
Mass and charge balanced. Transport between compartments.

The same reaction in each source database:
- BiGG: Ala L asp L C7H11N2O5 [model boundary] = Ala L asp L C7H11N2O5 [extracellular]

Names: Ala L asp L exchange

Source identifiers: BiGG EX_ala_L_asp__L_e
MetaNetX MNXR142920
